Brolucizumab (USAN/INN)
KEGG drug D11083
Also called: Brolucizumab (genetical recombination) (JAN); Brolucizuab-dbll; Beovu (TN)

## Properties
Formula: C1164H1768N310O372S8
Exact mass: 26296.6724
Mol weight: 26312.88
Type: Peptide Monoclonal antibody
Sequence: MEIVMTQSPS TLSASVGDRV IITCQASEII HSWLAWYQQK PGKAPKLLIY LASTLASGVP SRFSGSGSGA EFTLTISSLQ PDDFATYYCQ NVYLASTNGA NFGQGTKLTV LGGGGGSGGG GSGGGGSGGG GSEVQLVESG GGLVQPGGSL RLSCTASGFS LTDYYYMTWV RQAPGKGLEW VGFIDPDDDP YYATWAKGRF TISRDNSKNT LYLQMNSLRA EDTAVYYCAG GDHNSGWGLD IWGQGTLVTV SS (Disulfide bridge: 24-89, 154-228)

## Efficacy
Age-related macular degeneration therapeutic agent, Anti-VEGF antibody

## Diseases
Age-related macular degeneration

## Targets
VEGFA

## Pathways of the targets
VEGF signaling pathway (hsa04370)

## Classification
Anatomical Therapeutic Chemical (ATC) classification > S SENSORY ORGANS > S01 OPHTHALMOLOGICALS > S01L OCULAR VASCULAR DISORDER AGENTS > S01LA Antineovascularisation agents > S01LA06 Brolucizumab
USP drug classification > Ophthalmic Agents > Ophthalmic Agents, Other > Brolucizumab
Therapeutic category of drugs in Japan > 1  Agents affecting nervous system and sensory organs > 13  Agents affecting sensory organs > 131  Ophthalmic agents > 1319  Others
Target-based classification of drugs > Signaling molecules and receptors > Cytokines > Growth factors (RTK-binding) > VEGFA
New drug approvals in the USA [br08319.html] > New molecular entities and new therapeutic biological products
New drug approvals in Europe [br08329.html] > European public assessment reports (EPAR) authorised medicine
New drug approvals in Japan [br08318.html] > Drugs with new active ingredients
New drug approvals in the USA, Europe and Japan [br08328.html] > Approval dates by FDA, EMA and PMDA

## Comment
Treatment of wet age-related macular degeneration
Therapeutic category: 1319
ATC code: S01LA06
Product: D11083<JP/US>

## Cross-references
CAS: 1531589-13-5
PubChem: 375581030
